Regulon: NhaR regulon
Organism: Shewanella oneidensis MR-1
Source: RegPrecise 3
Regulator type: Transcription factor
Regulation mode: activator
Size: 8 genes in 2 operons
Method: comparative genomics reconstruction; positions are relative to the first gene's start codon
Biological process: Osmotic stress response
Effector: Potassium ion
Regulator family: LysR
Regulator locus tag: SO_1338
Regulog: NhaR - Shewanellaceae

Regulated operons:
- ccoH-ccoI-ccoS-SO2357-fnr. Site: CCTCGATAACCTCGAGG at -88 (score 5.6). Genes: ccoH (SO_2360): Cbb3-type cytochrome oxidase assembly protein; ccoI (SO_2359): Cbb3-type cytochrome oxidase, copper translocating P-ATPase; ccoS (SO_2358): Cbb3-type cytochrome oxidase assembly protein; SO2357 (SO_2357): Integral membrane protein; fnr (SO_2356): Fumarate and nitrate reduction regulatory protein, Crp family.
- nhaA-SO1337-nhaR. Site: CCTCGGAATAGCCGAGG at -97 (score 5.6). Genes: nhaA (SO_1336): Na+/H+ antiporter NhaA; SO1337 (SO_1337): hypothetical protein; nhaR (SO_1338): Transcriptional activator of sodium-proton antiporter, LysR family.
